DOA1 (SGD:S000001696)
GO-CAM causal activity model. Organism: Saccharomyces cerevisiae S288C.

Annotated activities:
- DOA1 acts in ribophagy [PMID 20508643]
- DOA1 acts in mitochondria-associated ubiquitin-dependent protein catabolic process (input MSP1) [PMID 21070972]
- DOA1 acts in proteasome-mediated ubiquitin-dependent protein catabolic process (input MATALPHA2) [PMID 2111732]
- DOA1 acts in mitochondria-associated ubiquitin-dependent protein catabolic process (input TOM70) [PMID 21070972]
- DOA1 acts in double-strand break repair via nonhomologous end joining (part of G1 to G0 transition) [PMID 12399380]
- DOA1 acts in proteasome-mediated ubiquitin-dependent protein catabolic process (input CSE4) [PMID 23525333]
- DOA1 acts in mitochondria-associated ubiquitin-dependent protein catabolic process [PMID 32118579]
- DOA1 acts in ubiquitin recycling [PMID 19805280]
- DOA1 acts in mitochondria-associated ubiquitin-dependent protein catabolic process (input MDM34) [PMID 21070972]
- DOA1 has ubiquitin binding [PMID 21070969]
Other statements:
- DOA1 (located in cytoplasm) [PMID 14562095]
- DOA1 (located in nucleus) [PMID 22842922]